Mammalian Hippo signaling pathway regulates organ growth
Regulation of Body Growth. Julian C Lui, et al. Curr Opin Pediatr. 2015 Aug;27(4):502-510. PMC6309954, Fig 1

The mammalian homologues of Drosophila Hippo (Hpo) are called MST1 kinase and MST2 kinase. Close to the cytoplasmic membrane, MST1/2 forms an active complex with WW repeat scaffolding protein WW45 (or Salvador in Drosophila). MST/WW45 complex then phosphorylates nuclear DBF-2-related kinase LATS1/2 (or Wts in Drosophila) with the help of another tumor suppressor Merlin/NF2, which is required for the recruitment of LATS1/2 to the cytoplasmic membrane. LATS in turn interacts with MOB to phosphorylate transcriptional coactivators YAP and TAZ (or Yorkie in Drosophila), causing inactivation excluion from the nucleus, and downregulation of genes important for cell cycle progressive, proliferation and organ growth.

Possible Homo sapiens genes, matched automatically to the figure's text: NF2, SAV1, SGMS1, LATS1, STK3, YY1AP1, LATS2, MST1
